6 beta-naloxol
organism not stated, Comparative Toxicogenomics Database, MeSH C023834

Interactions in context:
- 6 beta-naloxol binds to and results in decreased activity of OPRM1 protein (PMID 11413242)
